The acute phase response is not generally up regulated in patients with < 14 mo survival
Discovery and Validation of Predictive Biomarkers of Survival for Non-small Cell Lung Cancer Patients Undergoing Radical Radiotherapy: Two Proteins With Predictive Value. Michael J. Walker, et al. EBioMedicine. 2015 Aug;2(8):841-850. PMC4563120, F5

The acute phase response is not generally up regulated in patients with < 14 mo survival. The acute phase response pathway adapted from ingenuity software, highlighting the position of IL6 (blue circle) and the proteins identified in this study (purple) with up regulated proteins (red).

Candidate Homo sapiens genes, from OCR of the figure and alias matching: TNF, TRADD, TRAF2, STAT3, ECSIT, MTOR, HRK, FOS, JUN, CP, FGA, FGG, HAMP, TF
